mitochondrial antiviral-signaling protein
KEGG ortholog K12648
Symbol: MAVS, IPS1

Pathways
NOD-like receptor signaling pathway (map04621)
RIG-I-like receptor signaling pathway (map04622)
Cytosolic DNA-sensing pathway (map04623)
Hepatitis C (map05160)
Hepatitis B (map05161)
Measles (map05162)
Influenza A (map05164)
Herpes simplex virus 1 infection (map05168)
Epstein-Barr virus infection (map05169)
Coronavirus disease - COVID-19 (map05171)

Genes in model organisms
Homo sapiens (human): MAVS
Mus musculus (house mouse): Mavs
Rattus norvegicus (rat): Mavs
Danio rerio (zebrafish): mavs

References
Kawai T et al. IPS-1, an adaptor triggering RIG-I- and Mda5-mediated type I interferon induction. Nat Immunol 6:981-8 (2005) doi:10.1038/ni1243
Xu LG et al. VISA is an adapter protein required for virus-triggered IFN-beta signaling. Mol Cell 19:727-40 (2005) doi:10.1016/j.molcel.2005.08.014
Seth RB et al. Identification and characterization of MAVS, a mitochondrial antiviral signaling protein that activates NF-kappaB and IRF 3. Cell 122:669-82 (2005) doi:10.1016/j.cell.2005.08.012
